COL3A1
Organism: Homo sapiens
Protein name: Collagen alpha-1(III) chain

Receptors in cell-cell communication lists:
DDR1 (Epithelial discoidin domain-containing receptor 1): listed by Baccin 2019 (via LIANA), CellTalkDB, Cellinker (via LIANA), ConnectomeDB2025, EMBRACE (via LIANA), ICELLNET v2, LIANA consensus, LRdb, NicheNet v2, OmniPath ligrecextra, Ramilowski 2015, connectomeDB2020, iTALK; ECM interaction: COL; secreted ligand; literature supported; PMID 16626936, 9659900, 21421911, 22483115
DDR2 (Discoidin domain-containing receptor 2): listed by Baccin 2019 (via LIANA), CellTalkDB, Cellinker (via LIANA), ConnectomeDB2025, EMBRACE (via LIANA), ICELLNET v2, LIANA consensus, LRdb, NicheNet v2, OmniPath ligrecextra, Ramilowski 2015, connectomeDB2020, iTALK; ECM interaction: COL; secreted ligand; literature supported; PMID 16626936, 9659900, 9659899
MAG (Myelin-associated glycoprotein): listed by Baccin 2019 (via LIANA), CellTalkDB, Cellinker (via LIANA), EMBRACE (via LIANA), LIANA consensus, LRdb, NicheNet v2, OmniPath ligrecextra, Ramilowski 2015, connectomeDB2020, iTALK; secreted ligand; literature supported; PMID 26198319, 32196115, 2446864
ITGA2 (Integrin alpha-2): listed by CellTalkDB, ConnectomeDB2025, EMBRACE (via LIANA), LRdb, NicheNet v2, OmniPath ligrecextra, Ramilowski 2015, iTALK; putative; stimulation; PMID 14970208, 16043429, 33026975
ITGB1 (Integrin beta-1): listed by CellTalkDB, ConnectomeDB2025, EMBRACE (via LIANA), LRdb, NicheNet v2, OmniPath ligrecextra, Ramilowski 2015, iTALK; putative; stimulation; PMID 14970208
ADGRG1 (Adhesion G protein-coupled receptor G1): listed by CellChatDB v2, CellPhoneDB v5, ConnectomeDB2025, ICELLNET v2, OmniPath ligrecextra; ADGRG signalling; cell-cell contact; Adhesion by Collagen/Integrin; adhesion-adhesion; ECM interaction: Adhesion GPCR; inferred from the human pair; stimulation; PMID 31462748, 28968187, 21768377, 22238662
ITGA1+ITGB1: listed by CellPhoneDB (via LIANA), ICELLNET (via LIANA), LIANA consensus
ITGA10+ITGB1: listed by CellPhoneDB (via LIANA), ICELLNET (via LIANA), LIANA consensus
ITGA11+ITGB1: listed by CellPhoneDB (via LIANA), ICELLNET (via LIANA), LIANA consensus
ITGA2+ITGB1: listed by CellPhoneDB (via LIANA), ICELLNET (via LIANA), LIANA consensus
ITGA1 (Integrin alpha-1): listed by ConnectomeDB2025, NicheNet v2; PMID 16043429
ITGB1+ITGA1: listed by CellPhoneDB v5, ICELLNET v2; Adhesion by Collagen/Integrin; adhesion-adhesion; ECM interaction: COL; PMID 15147720, 26857815, 16988024, 21421911
ITGB1+ITGA10: listed by CellPhoneDB v5, ICELLNET v2; Adhesion by Collagen/Integrin; adhesion-adhesion; ECM interaction: COL; PMID 15147720, 26857815, 16988024, 21421911
ITGB1+ITGA11: listed by CellPhoneDB v5, ICELLNET v2; Adhesion by Collagen/Integrin; adhesion-adhesion; ECM interaction: COL; PMID 15147720, 26857815, 16988024, 21421911
ITGB1+ITGA2: listed by CellPhoneDB v5, ICELLNET v2; Adhesion by Collagen/Integrin; adhesion-adhesion; ECM interaction: COL; PMID 15147720, 26857815, 16988024, 21421911
LAIR1 (Leukocyte-associated immunoglobulin-like receptor 1): listed by Cellinker (via LIANA), ConnectomeDB2025; PMID 16754721
CD93 (Complement component C1q receptor): listed by Cellinker (via LIANA)
ITGA10 (Integrin alpha-10): listed by NicheNet v2
ITGA11 (Integrin alpha-11): listed by NicheNet v2
OSCAR (Osteoclast-associated immunoglobulin-like receptor): listed by ConnectomeDB2025; PMID 21841309
SDC1 (Syndecan-1): listed by Cellinker (via LIANA)